yrdD-rimN-aroE-yrdB
Escherichia coli K-12 MG1655, RegulonDB 14.5

Location: 3429766-3431962, reverse strand
Promoter sequences: the transcription start is the capital letter

Genes in order:
1. yrdD (b3283): putative DNA topoisomerase
2. tsaC (b3282): L-threonylcarbamoyladenylate synthase
3. aroE (b3281): shikimate dehydrogenase
4. yrdB (b3280): DUF1488 domain-containing protein YrdB

Transcription units:
- yrdD, tsaC, aroE, yrdB. Confirmed evidence, PMID 15126466, 15716138.
